NMD3-RAN-XPO1 complex
Homo sapiens, CORUM

NMD3 binds to XPO1 directly, in a RanGTP-dependent manner, by way of a C-terminal NES sequence. Results suggest that the functions of CRM1 and NMD3 in ribosomal subunit export are conserved from yeast to higher eukaryotes.

Synonyms: NMD3-RAN-CRM1 complex
Functions: ribosomal large subunit export from nucleus; nucleus; cytoplasm
Cell line: HeLa cells
Purification: anti tag coimmunoprecipitation
Reference: PMID 12724356

Subunits (3):
- NMD3 (NMD3 ribosome export adaptor): 60S ribosomal export protein NMD3
- RAN (RAN, member RAS oncogene family): GTP-binding nuclear protein Ran
- XPO1 (exportin 1): Exportin-1
